Pathway: pyridoxal 5'-phosphate salvage
Organism: Shewanella sp. (strain MR-4)

Class: Cofactor metabolism

Sub-pathway: pyridoxal 5'-phosphate from pyridoxamine 5'-phosphate
Step 1 of 1: Pyridoxine/pyridoxamine 5'-phosphate oxidase, gene pdxH (Shewmr4_1559), UniProt Q0HJY0, EC 1.4.3.5
  pyridoxamine 5'-phosphate + O2 + H2O = pyridoxal 5'-phosphate + H2O2 + NH4(+) [RHEA:15817]
  pyridoxine 5'-phosphate + O2 = pyridoxal 5'-phosphate + H2O2 [RHEA:15149]
  Cofactors: FMN
  Function: Catalyzes the oxidation of either pyridoxine 5'-phosphate (PNP) or pyridoxamine 5'-phosphate (PMP) into pyridoxal 5'-phosphate (PLP).
  Evidence for the pathway: by sequence model

Sub-pathway: pyridoxal 5'-phosphate from pyridoxine 5'-phosphate
Step 1 of 1: Pyridoxine/pyridoxamine 5'-phosphate oxidase, gene pdxH (Shewmr4_1559), UniProt Q0HJY0, EC 1.4.3.5
  pyridoxamine 5'-phosphate + O2 + H2O = pyridoxal 5'-phosphate + H2O2 + NH4(+) [RHEA:15817]
  pyridoxine 5'-phosphate + O2 = pyridoxal 5'-phosphate + H2O2 [RHEA:15149]
  Cofactors: FMN
  Evidence for the pathway: by sequence model
